Reaction: ATP + L-Arginine + L-Tyrosine <-> Diphosphate + AMP + Kyotorphin (SABIO-RK)
KEGG Reaction: R00735
MetaNetX Reaction: MNXR106660
Rhea Reaction: 15347 15348 15345 15346
MetaCyc Reaction: TYROSINE--ARGININE-LIGASE-RXN

Rattus norvegicus: tyrosine---arginine ligase (EC 6.3.2.24). Source: Kyotorphin (tyrosine-arginine) synthetase in rat brain synaptosomes (PMID 3597366).
  - L-Tyrosine + ATP + L-Arginine => Diphosphate + Kyotorphin + AMP; tissue brain; cofactor Mg2+; rate law Michaelis-Menten; pH 8, 37 °C; concentration(Mg2+) 0.004 M, concentration(L-Arginine) 0.004 M, Km(L-Tyrosine) 2.56e-05 M, Vmax 9.444e-12 mol s^-1 g^-1, concentration(L-Tyrosine) 1e-05 to 0.0005 M, concentration(ATP) 0.004 M, concentration(unknown compound) 1.667e-06 to 1.667e-05 katal l^-1
  - L-Arginine + ATP + L-Tyrosine => AMP + Diphosphate + Kyotorphin; tissue brain; cofactor Mg2+; rate law Michaelis-Menten; pH 8, 37 °C; concentration(ATP) 0.004 M, concentration(Mg2+) 0.004 M, Km(L-Arginine) 0.000926 M, Vmax 9.444e-12 mol s^-1 g^-1, concentration(L-Arginine) 0.0001 to 0.008 M, concentration(unknown compound) 1.667e-06 to 1.667e-05 katal l^-1, concentration(L-Tyrosine) 0.001 M
  - L-Arginine + ATP + L-Tyrosine => Kyotorphin + Diphosphate + AMP; tissue brain; cofactor Mg2+; rate law Michaelis-Menten; pH 8, 37 °C; concentration(unknown compound) 1.667e-06 to 1.667e-05 katal l^-1, Vmax 9.444e-12 mol s^-1 g^-1, concentration(L-Tyrosine) 0.001 M, concentration(ATP) 0.0001 to 0.004 M, Km(ATP) 0.000294 M, concentration(Mg2+) 0.004 M, concentration(L-Arginine) 0.004 M
  - L-Tyrosine + L-Arginine + ATP => Kyotorphin + AMP + Diphosphate; tissue brain; cofactor Mg2+; rate law Michaelis-Menten; pH 8, 37 °C; concentration(L-Tyrosine) 0.001 M, concentration(Mg2+) 0.0001 to 0.004 M, concentration(unknown compound) 1.667e-06 to 1.667e-05 katal l^-1, concentration(ATP) 0.004 M, concentration(L-Arginine) 0.004 M, Vmax 9.444e-12 mol s^-1 g^-1, Km(Mg2+) 0.000442 M
  - L-Arginine + ATP + L-Tyrosine => Kyotorphin + Diphosphate + AMP; tissue brain; rate law Michaelis-Menten; pH 9.2, 37 °C; concentration(L-Arginine) 0.003 M, concentration(L-Tyrosine) 0 to 0.003 M, Vmax 9.083e-10 mol s^-1 g^-1, Km(L-Tyrosine) 0.00257 M, concentration(unknown compound) 1.667e-06 to 1.667e-05 katal l^-1
  - ATP + L-Arginine + L-Tyrosine => Diphosphate + Kyotorphin + AMP; tissue brain; rate law Michaelis-Menten; pH 9.2, 37 °C; Vmax 8.25e-10 mol s^-1 g^-1, concentration(unknown compound) 1.667e-06 to 1.667e-05 katal l^-1, concentration(L-Tyrosine) 0.003 M, Km(L-Arginine) 0.0052 M, concentration(L-Arginine) 0 to 0.003 M